Organism: Homo sapiens
Source: CORUM
Purification: coimmunoprecipitation
Reference: PMID 15821739

Subunits (2):
- CD247 (CD247 molecule): T-cell surface glycoprotein CD3 zeta chain
- NCR3 (natural cytotoxicity triggering receptor 3): Natural cytotoxicity triggering receptor 3

Complex: NCR3-CD247 complex
NKp30, similar to other NK triggering receptors including CD16 (34) (35) and NKp46 (23), can transduce activating signals via association with the ITAM-containing CD3{zeta} polypeptides (PMID: 10562324).
Functions: apoptotic process
